# Mutation-inactivated GHRHR to GHRHR-PKA-GH signaling pathway
KEGG network element N00911, Homo sapiens
Type: Variant

## Definition
GHRH // GHRHR* // GNAS -> ADCY -> cAMP

## Steps
1) GHRH has lost its interaction with GHRHR*.
2) GHRHR* has lost its interaction with GNAS.
3) GNAS activates ADCY (ADCY1, ADCY2, ADCY3, ADCY4, ADCY5, ADCY6, ADCY7, ADCY8, ADCY9).
4) ADCY leads to cAMP (3', 5'-Cyclic AMP).

## Variants
2692v1 (GHRHR*)  GHRHR mutation

## Metabolites
3',5'-Cyclic AMP (C00575)

## Genes
GHRH; growth hormone releasing hormone (GeneID 2691)
GHRHR; growth hormone releasing hormone receptor (GeneID 2692)
GNAS; GNAS complex locus (GeneID 2778)
ADCY1; adenylate cyclase 1 (GeneID 107)
ADCY2; adenylate cyclase 2 (GeneID 108)
ADCY3; adenylate cyclase 3 (GeneID 109)
ADCY4; adenylate cyclase 4 (GeneID 196883)
ADCY5; adenylate cyclase 5 (GeneID 111)
ADCY6; adenylate cyclase 6 (GeneID 112)
ADCY7; adenylate cyclase 7 (GeneID 113)
ADCY8; adenylate cyclase 8 (GeneID 114)
ADCY9; adenylate cyclase 9 (GeneID 115)

## Network maps
GHRH-GH-IGF signaling (nt06324)

## Diseases
Isolated growth hormone deficiency (H02035)
Growth hormone deficiency (H00254)

## References
Cohen E et al. Contribution of functionally assessed GHRHR mutations to idiopathic isolated growth hormone deficiency in patients without GH1 mutations. Hum Mutat 40:2033-2043 (2019) doi:10.1002/humu.23847
Aguiar-Oliveira MH and Bartke A. Growth Hormone Deficiency: Health and Longevity. Endocr Rev 40:575-601 (2019) doi:10.1210/er.2018-00216
Godi M et al. A recurrent signal peptide mutation in the growth hormone releasing hormone receptor with defective translocation to the cell surface and isolated growth hormone deficiency. J Clin Endocrinol Metab 94:3939-47 (2009) doi:10.1210/jc.2009-0833
Alatzoglou KS et al. Isolated growth hormone deficiency (GHD) in childhood and adolescence: recent advances. Endocr Rev 35:376-432 (2014) doi:10.1210/er.2013-1067
